Regulon: evgA regulon
Species: Escherichia coli str. K-12 substr. MG1655
Database: Abasy Atlas
Regulator gene: b2369, DNA-binding transcriptional activator EvgA

Activated targets (19):
- frc (b2374), formyl-CoA transferase monomer: strong evidence
- emrY (b2367), EmrKY putative multidrug efflux transporter - membrane subunit: strong evidence
- b2083, pseudo: strong evidence
- acrD (b2470), AcrAD-TolC multidrug efflux system - permease subunit: strong evidence
- evgA (b2369), EvgA transcriptional regulator: strong evidence
- yfdE (b2371), acetyl-CoA:oxalate CoA-transferase: strong evidence
- gadE (b3512), GadE DNA-binding transcriptional activator: strong evidence
- gadF, ncRNA: strong evidence
- oxc (b2373), oxalyl-CoA decarboxylase: strong evidence
- ydeP (b1501), acid resistance protein: strong evidence
- safA (b1500), two-component system connector protein: strong evidence
- evgS (b2370), EvgS sensory histidine kinase: strong evidence
- yegR (b2085), predicted protein: strong evidence
- emrK (b2368), EmrKY-TolC multidrug efflux transport system - membrane fusion protein: strong evidence
- mdtF (b3514), MdtEF-TolC multidrug efflux transport system - permease subunit: strong evidence
- mdtE (b3513), MdtEF-TolC multidrug efflux transport system - membrane fusion protein: strong evidence
- ydeO (b1499), YdeO DNA-binding transcriptional dual regulator: strong evidence
- yfdV (b2372), YfdV AEC Transporter: strong evidence
- yfdX (b2375), predicted protein: strong evidence
